Organism: Beta vulgaris (Sugar beet)

Member: Cytochrome P450 76AD1, gene CYP76AD1, UniProt I3PFJ5, EC 1.14.-.-
  Cofactors: heme
  Location: Membrane; Single-pass membrane protein
  Function: Converts L-DOPA to cyclo-DOPA in the betalain pathway. Provides the cyclo-DOPA moiety of all red betacyanins.
  Evidence for the pathway: curator inference
Member: Inactive cytochrome P450 76AD1, gene CYP76AD1, UniProt P0DKI2
  Location: Membrane; Single-pass membrane protein
  Function: Inactive cytochrome unable to convert L-DOPA to cyclo-DOPA in the betalain pathway and producing a yellow mutant phenotype. A frameshift replaces 108 amino acids of the active protein found in red beets (AC I3PFJ5) with 27 new residues followed by a stop codon.
  Evidence for the pathway: curator inference
Member: 4,5-DOPA dioxygenase extradiol, gene DODA, UniProt Q70FG7, EC 1.13.11.29
  L-dopa + O2 = 4-(L-alanin-3-yl)-2-hydroxy-cis,cis-muconate 6-semialdehyde + H(+) [RHEA:21220] PMID:22270561
  Cofactors: Zn(2+)
  Location: Cytoplasm
Member: 4,5-DOPA dioxygenase extradiol 1, gene DODA1, UniProt I3PFJ3, EC 1.13.11.29
  L-dopa + O2 = 4-(L-alanin-3-yl)-2-hydroxy-cis,cis-muconate 6-semialdehyde + H(+) [RHEA:21220]
  Cofactors: Zn(2+)
  Evidence for the pathway: curator inference
Member: 4,5-DOPA dioxygenase extradiol 1, gene DODA1, UniProt I3PFJ9, EC 1.13.11.29
  L-dopa + O2 = 4-(L-alanin-3-yl)-2-hydroxy-cis,cis-muconate 6-semialdehyde + H(+) [RHEA:21220]
  Cofactors: Zn(2+)
  Function: Opens the cyclic ring of dihydroxy-phenylalanine (DOPA) between carbons 4 and 5, thus producing an unstable seco-DOPA that rearranges nonenzymatically to betalamic acid.
  Evidence for the pathway: curator inference

Pathway: betalain biosynthesis (pigment biosynthesis) in Beta vulgaris (Sugar beet).
